BDKRB1
Type: protein
Organism: Homo sapiens
Identifier: P46663
Protein name: B1 bradykinin receptor

Curated causal relations that act on it:
1. bradykinin (small molecule) up-regulates BDKRB1 by chemical activation.
  Evidence (PMID 17251915; Homo sapiens, prostate gland cancer cell, small cell lung cancer cell): Neuropeptides such as grp, endothelin, bradykinin, neuromedin b (nmb), cholecystokinin (cck) and angiotensin ii activate their cognate gpcrs to stimulate cell proliferation in various cell types, and have a crucial role in many aggressive human cancers, including small-cell lung cancer (sclc), pancreatic cancer, hnscc and prostate cancer.
2. bradykinin (small molecule) up-regulates the activity of BDKRB1 by chemical activation.
  Evidence (PMID 31160049; Homo sapiens, HEK-293A cell; Ligand-GPCR dataset): Here we systematically quantified ligand-induced interactions between 148 GPCRs and all 11 unique G alpha subunit C-termini. For each receptor, we probed chimeric G alpha subunit activation via a transforming growth factor-alpha (TGF alpha) shedding response in HEK293 cells lacking endogenous Gq/11- and G12/13- signaling.   We defined positive coupling if any member of the subfamily scored LogRAi ≥ -1 and negative coupling if all of the members scored LogRAi < -1 (Figure 3A-B). ROC analysis gives AUC = 0.78 (Figure S4A) when considering high-confidence known coupling data and suggested a threshold of LogRAi ≥ -1.0 for defining true couplings.   The score associated to this interaction has a LogRAi ≥ -1.0.